A KEGG ortholog group

Functional classification:
* KEGG Orthology (KO) > Brite Hierarchies > Protein families: metabolism > Peptidases and inhibitors
* Peptidases and inhibitors > Peptidase inhibitors > Family I39: alpha2M family

The ortholog described above: alpha-2-macroglobulin-like protein
KEGG ortholog K23593
Symbol: A2ML

Genes in model organisms:
* Homo sapiens (human): A2ML1
* Mus musculus (house mouse): A2ml1
* Rattus norvegicus (rat): A2ml1

Cross-references:
* GO: 0004867

References:
* Galliano MF et al. A novel protease inhibitor of the alpha2-macroglobulin family expressed in the human epidermis. J Biol Chem 281:5780-9 (2006) doi:10.1074/jbc.M508017200
